Organism: Bacillus subtilis 168
Source: SubtiWiki

Genes in order:
1. mrpA (BSU_31600): Na+/H+ antiporter subunit
2. mrpB (BSU_31610): Na+/H+ antiporter subunit
3. mrpC (BSU_31620): Na+/H+ antiporter subunit
4. mrpD (BSU_31630): Na+/H+ antiporter subunit
5. mrpE (BSU_31640): Na+/H+ antiporter subunit
6. mrpF (BSU_31650): Na+/H+ antiporter subunit
7. mrpG (BSU_31660): Na+/H+ antiporter subunit

Operon: mrpA to mrpG operon
